# DSN1 (DSN1 component of MIS12 kinetochore complex)

Organism: Homo sapiens
Source: PhosphoSitePlus regulatory sites

Modified sites with a known effect (5):
- S28 phosphorylation: HDHQLESsLSPVEVF | function: intracellular localization | note: localization to G1 and G2 kinetochores | PMID 25660545
- S77 phosphorylation: QERLQSKsLHLSPQE | function: intracellular localization | note: localization to G1 and G2 kinetochores | PMID 25660545
- S100 phosphorylation: RQSWRRAsMKETNRR | domain MIS13 | function: molecular association, regulation; intracellular localization; protein conformation | protein binding: MIS12 (induced); CENPC1 (induced) | PMID 18640974; 25601404; 25660545; 27881301; 34758321; 38459127
- S109 phosphorylation: KETNRRKsLHPIHQG | domain MIS13 | function: molecular association, regulation; intracellular localization; protein conformation | process: cell cycle regulation | protein binding: MIS12 (induced); CENPC1 (induced) | PMID 18640974; 25601404; 27881301; 32027339; 34758321; 38459127
- S331 phosphorylation: SMQQLDPsPARKLLK | domain MIS13 | function: molecular association, regulation | protein binding: SPC25 (disrupted); SPBC24 (disrupted) | note: Fluorescence polarization, decreased affinity of the interaction | PMID 30420662

Protein type: Cell cycle regulation
UniProt: Q9H410
